Pathway figure: Beyond transcription factors: how oncogenic signaling reshapes the epigenetic landscape
Paper: Beyond transcription factors: how oncogenic signaling reshapes the epigenetic landscape. Fan Liu, et al. Nat Rev Cancer. ;16(6):359-372. PMC5548460, F1
Candidate Homo sapiens genes, from OCR of the figure and alias matching: JAK2, PRMT5, LMO2
Candidate Mus musculus genes, from OCR of the figure and alias matching: Jak2, Prmt5, Lmo2

Caption: In addition to activating its downstream transcription factors such as signal transducer and activator of transcription factors (STATs) the receptor-associated Janus kinase 2 (JAK2) can also affect chromatin structure via direct and indirect mechanisms. In response to extracellular stimuli, both wild type and JAK2-V617F (shown as JAK2VF) can shuttle into the nucleus and phosphorylate histone H3 at Y41. This leads to exclusion of heterochromatin protein 1 (HP1) from chromatin and activation of gene transcription at JAK2 target genes such as LMO2. In contrast, oncogenic JAK2-V617F, but not wild type JAK2, can phosphorylate the arginine methyltransferase PRMT5, resulting in the dissociation of the PRMT5-MEP50 complex, the downregulation of PRMT5 methyltransferase activity, and a decrease in symmetric dimethylation of histones H2A and H4 at R3. Me, methyl; P, phosphate.
